Streptomycin biosynthesis in Saccharomyces cerevisiae S288C
Subsystem of Smallbone2013 - Yeast metabolic model with modular rate law (BioModels BIOMD0000000472), a genome-scale metabolic model of Saccharomyces cerevisiae S288C. It holds 2 reactions.
The model assigns no subsystems; reactions are grouped by the KEGG pathway of their KEGG reaction, so a group may be only a fragment of its pathway.

1. hexokinase (D-glucose:ATP) (r_0534)
   ATP + D-glucose ⇌ ADP + D-glucose 6-phosphate  (cell)

2. phosphoglucomutase (r_0888)
   D-glucose 6-phosphate ⇌ D-glucose 1-phosphate  (cell)